PRKACB protein (gene PRKACB, UniProt A6QNX4, BMDBP01214)

Organism: Bos taurus
Type: enzyme
General function: Involved in ATP binding

Associated metabolites:
ADP